MNXR201107: reaction in the MetaNetX namespace

Reaction: (2R)-2-hydroperoxyhexadecanoate + H(+) = CO2 + pentadecanal + H2O
Mass and charge balanced.
Compounds:
- (2R)-2-hydroperoxyhexadecanoate (MNXM1114792; chebi:149616), C16H31O4, charge -1, SMILES CCCCCCCCCCCCCC[C@@H](OO)C(=O)[O-]
- H(+) (MNXM1; mnx:PROTON), H, charge 1, SMILES [H+]
- CO2 (MNXM13; chebi:16526), CO2, charge 0, SMILES O=C=O
- pentadecanal (MNXM4079; chebi:17302), C15H30O, charge 0, SMILES CCCCCCCCCCCCCCC=O
- H2O (WATER; mnx:WATER), H2O, charge 0, SMILES [H]O[H]

The same reaction in each source database:
- Rhea 68480: (2R)-2-hydroperoxyhexadecanoate + H(+) = pentadecanal + CO2 + H2O
